# putative thiamine transport system ATP-binding protein
KEGG ortholog K24989
Symbol: thiZ

Functional classification:
- KEGG Orthology (KO) > Brite Hierarchies > Protein families: signaling and cellular processes > Transporters
- Transporters > ABC transporters, prokaryotic type > Mineral and organic ion transporters > Putative thiamine transporter

Cross-references:
- COG: COG1116
- TC: 3.A.1.17.8 3.A.1.17.13

References:
- Rodionova IA et al. Genomic distribution of B-vitamin auxotrophy and uptake transporters in environmental bacteria from the Chloroflexi phylum. Environ Microbiol Rep 7:204-10 (2015) doi:10.1111/1758-2229.12227
